Left side:
- cholate: CHEBI:29747; formula C24H39O5, charge -1; SMILES C[C@H](CCC(=O)[O-])[C@H]1CC[C@H]2[C@@H]3[C@H](O)C[C@@H]4C[C@H](O)CC[C@]4(C)[C@H]3C[C@H](O)[C@]12C
- UDP-alpha-D-glucuronate [UDP-α-D-glucuronate(3−)]: CHEBI:58052; formula C15H19N2O18P2, charge -3; SMILES O=C([O-])[C@H]1O[C@H](OP(=O)([O-])OP(=O)([O-])OC[C@H]2O[C@@H](n3ccc(=O)[nH]c3=O)[C@H](O)[C@@H]2O)[C@H](O)[C@@H](O)[C@@H]1O
Right side:
- choloyl-24-O-(beta-D-glucuronate) [cholic acid 24-O-(β-D-glucuronide)(1−)]: CHEBI:136900; formula C30H47O11, charge -1; SMILES C[C@H](CCC(=O)O[C@@H]1O[C@H](C(=O)[O-])[C@@H](O)[C@H](O)[C@H]1O)[C@H]1CC[C@H]2[C@@H]3[C@H](O)C[C@@H]4C[C@H](O)CC[C@]4(C)[C@H]3C[C@H](O)[C@]12C
- UDP [UDP(3−)]: CHEBI:58223; formula C9H11N2O12P2, charge -3; SMILES O=c1ccn([C@@H]2O[C@H](COP(=O)([O-])OP(=O)([O-])[O-])[C@@H](O)[C@H]2O)c(=O)[nH]1
Reaction SMILES (left to right): [H][C@@]12C[C@H](O)CC[C@]1(C)[C@@]1([H])C[C@H](O)[C@@]3(C)[C@@]([H])(CC[C@]3([H])[C@H](C)CCC(=O)[O-])[C@]1([H])[C@H](O)C2.O=C1C=CN([C@@H]2O[C@H](COP(=O)([O-])OP(=O)([O-])O[C@H]3O[C@H](C(=O)[O-])[C@@H](O)[C@H](O)[C@H]3O)[C@@H](O)[C@H]2O)C(=O)N1>>[H][C@@]12C[C@H](O)CC[C@]1(C)[C@@]1([H])C[C@H](O)[C@@]3(C)[C@@]([H])(CC[C@]3([H])[C@H](C)CCC(=O)O[C@@H]3O[C@H](C(=O)[O-])[C@@H](O)[C@H](O)[C@H]3O)[C@]1([H])[C@H](O)C2.O=C1C=CN([C@@H]2O[C@H](COP(=O)([O-])OP(=O)([O-])[O-])[C@@H](O)[C@H]2O)C(=O)N1
Status: approved, chemically balanced.

Literature: PMID:23756265

These participants make up RHEA:52944: cholate + UDP-alpha-D-glucuronate = choloyl-24-O-(beta-D-glucuronate) + UDP
Gene Ontology function: GO:0015020 glucuronosyltransferase activity
Specific form of: alcohol glucuronate acceptor + UDP-alpha-D-glucuronate = a beta-D-glucuronoside + UDP + H(+) (RHEA:63692)
